glycolate degradation II (MetaCyc pathway; reactions matched in BKMS-react)

1. H+ + glycolate = acetate + succinate + CO2 + H2O
   enzyme: no enzyme assigned
   note: natural substrates
   ids: MetaCyc RXN-1744
Gene names in square brackets are Swiss-Prot proteins with that EC number.